FGFR (fibroblast growth factor receptors)
Signalling relations curated in SPIKE. Organism: Homo sapiens.

Family with members: FGFR1, FGFR4, FGFR2, FGFR3
Upstream: FGF activates (+) FGFR by physical interaction [Kwabi-Addo 2004, PMID 15613447]
Downstream: FGFR activates (+) PLC-gamma by physical interaction [Krawczyk 2011, PMID 21918248]
Downstream: FGFR activates (+) PI3K, acting on PI3K - p85 [Sakata 2002, PMID 12430714]
Downstream: FGFR activates (+) GRB2-SOS1/2 by physical interaction, acting on SOS1/2 [Curto 1998, PMID 9480847]
Downstream: FGFR activates (+) GRB2 by physical interaction [Ozaki 2005, PMID 16339969]